Enzyme: CaMK2
Species: Drosophila melanogaster
Database: iPTMnet
Note: the organism is that of the substrates

Substrates (phosphorylation sites) (1):
- eag (ether a go-go): T787 (UniProt); PMID 11980904
